Compound: N-Demethylnarwedine
KEGG compound C16703

Properties
  Formula: C16H17NO3
  Exact mass: 271.1208
  Mol weight: 271.31

Reactions
  4'-O-Methylnorbelladine + [Reduced NADPH---hemoprotein reductase] + Oxygen <=> N-Demethylnarwedine + [Oxidized NADPH---hemoprotein reductase] + 2 H2O (R08440, EC 1.14.19.-)
  N-Demethylnarwedine + NADPH <=> Norgalanthamine + NADP+ (R08442, EC 1.1.1.-)

Pathways
  Isoquinoline alkaloid biosynthesis (map00950)
  Biosynthesis of alkaloids derived from shikimate pathway (map01063)
  Biosynthesis of secondary metabolites (map01110)

Classification
  Phytochemical compounds > Alkaloids > Alkaloids derived from tyrosine > Isoquinoline alkaloids

Cross-references
  PubChem: 96023227
  NIKKAJI: J1.854.928J
